Target: DYNC2LI1
Organism: Homo sapiens
Identifier: Q8TCX1
Protein name: Cytoplasmic dynein 2 light intermediate chain 1

Regulation collected from pathway and interaction resources:
- Binding partners, no direction known: DYNC2H1 [BioGRID, HINT, HPRD; PMID 12432068, 33961781, 35271311, 38454149, 11907264]

Intercellular roles and location: intracellular